Relations of Homo sapiens GLS2 in HumanCyc, through Pathway Commons
Pathway Commons derived these pairs by rule from the database's reactions. Any PMIDs belong to those reactions, and may not test the pair.

GLS2 catalyses a step that follows the step catalysed by GLUL [PMID 8551033, 9359847, 17267261]; SLC38A1 [PMID 10891391, 17267261]; SLC38A5 [PMID 17267261]; SLC3A2 [PMID 17267261]; SLC7A6 [PMID 17267261].
GLS2 catalyses a step that precedes the step catalysed by ABAT [PMID 17267261]; EARS2 [PMID 3214421, 10620514, 11015561, 15779907, 17267261]; EPRS1 [PMID 17267261]; FPGS [PMID 1409616, 3214421, 8662720, 10620514, 11015561, 17267261]; GAD1 [PMID 10673368, 17267261]; GAD2 [PMID 10673368, 17267261]; GCLC [PMID 9675072, 16608839, 17267261]; GCLM [PMID 9675072, 16608839, 17267261]; GLUL [PMID 17267261, 19895308]; GOT1 [PMID 7460273, 17267261, 27827456]; GOT1L1 [PMID 17267261]; GPT [PMID 1931970, 17267261]; GPT2 [PMID 11863375, 17267261]; NAGS [PMID 3214421, 7126172, 10620514, 11015561, 12459178, 15050968 and 1 more]; PSAT1 [PMID 12633500, 17267261]; RIMKLA [PMID 17267261]; SLC17A6 [PMID 17267261]; SLC17A7 [PMID 17267261]; SLC17A8 [PMID 17267261]; SLC3A2 [PMID 7358676, 17267261]; SLC7A11 [PMID 7358676, 17267261].